Regulon: TreR regulon
Species: Lactobacillus johnsonii NCC 533
Database: RegPrecise 3
Biological process: Trehalose utilization
Effector: Trehalose-6-phosphate
Regulator family: GntR/Others
Regulator locus tag: LJ0759
Regulog: TreR - Lactobacillaceae
Regulator type: Transcription factor
Regulation mode: repressor
Size: 3 genes in 2 operons
Method: comparative genomics reconstruction; positions are relative to the first gene's start codon

Regulated operons:
- treR-treA. Site: ATACTTGTCTGTACAAGTTG at 39 (score 5.9). Genes: treR (LJ0759): Trehalose utilization transcriptional repressor TreR, GntR family; treA (LJ0758): Trehalose-6-phosphate hydrolase (EC 3.2.1.93).
- treP. Sites: ACACTTGATTAGACAAGTAA at -164 (score 5.2); CAACTTGTACAGACAAGTAT at -75 (score 6.1). Genes: treP (LJ0760): Trehalose-specific PTS system, EIIABC component (EC 2.7.1.69).
